# The One Electron Transmembrane Transfer Complex (TmcABCD) Family (TC 5.B.11)

Transporter Classification Database family. Class 5: Transmembrane Electron Carriers; subclass 5.B: Transmembrane 1-electron transfer carriers. Superfamily: Iron-Sulfur Protein (ISP) Superfamily.

The One Electron Transmembrane Transfer Complex (TmcABCD) Family Pereira et al. 2006 reported that three membrane-bound redox complexes are present in Desulfovibrio spp., whose genes are not found in the genomes of other sulfate reducers such as Desulfotalea psycrophila and Archaeoglobus fulgidus. These complexes contain a periplasmic cytochrome c subunit of the cytochrome c3 family, and their presence in these organisms correlates with the presence of a pool of periplasmic cytochromes c3, also absent in the two other sulfate reducers mentioned above. Pereira et al. 2006 isolated and characterized the first of such complexes, Tmc from D. vulgaris Hildenborough, which is associated with the tetraheme type II cytochrome c3. The isolated Tmc complex contains four dissimilar subunits, including the small TpIIc3 (TmcA), an integral membrane cytochrome b (TmcC), and two cytoplasmic proteins, an iron-sulfur protein (TmcB) and a tryptophan-rich protein (TmcD). Spectroscopic studies indicated the presence of eight hemes c and two hemes b in the complex, pointing to an A2BCD composition (TmcA2BCD). EPR analysis reveals the presence of a [4Fe4S]3+ center and up to three other iron-sulfur centers in the cytoplasmic subunits. Nearly full reduction of the redox centers in the Tmc complex could be obtained upon incubation with hydrogenase/TpIc(3), supporting the role of this complex in transmembrane transfer of electrons to sulfate in the cytoplasm, resulting from periplasmic oxidation of hydrogen concomitant with the reduction of sulfate (Pereira et al. 2006).